MNXR170619: endoplasmic reticulum Man9GlcNAc2 1,2-alpha-mannosidase

Reaction: N(4)-(alpha-D-Man-(1->2)-alpha-D-Man-(1->2)-alpha-D-Man-(1->3)-[alpha-D-Man-(1->2)-alpha-D-Man-(1->3)-[alpha-D-Man-(1->2)-alpha-D-Man-(1->6)]-alpha-D-Man-(1->6)]-beta-D-Man-(1->4)-beta-D-GlcNAc-(1->4)-beta-D-GlcNAc)-L-asparaginyl-[protein] (N-glucan mannose isomer 9A1,2,3B1,2,3) (MNXM1090859) + H2O (WATER) = N(4)-(alpha-D-Man-(1->2)-alpha-D-Man-(1->2)-alpha-D-Man-(1->3)-[alpha-D-Man-(1->3)-[alpha-D-Man-(1->2)-alpha-D-Man-(1->6)]-alpha-D-Man-(1->6)]-beta-D-Man-(1->4)-beta-D-GlcNAc-(1->4)-beta-D-GlcNAc)-L-asparaginyl-[protein] (N-glucan mannose isomer 8A1,2,3B1,3) (MNXM1090861) + beta-D-mannose (MNXM731842)
Not balanced or not checked.
EC numbers: 3.2.1.209 (endoplasmic reticulum Man9GlcNAc2 1,2-alpha-mannosidase)

The same reaction in each source database:
- Rhea 56004: N(4)-(alpha-D-Man-(1->2)-alpha-D-Man-(1->2)-alpha-D-Man-(1->3)-[alpha-D-Man-(1->2)-alpha-D-Man-(1->3)-[alpha-D-Man-(1->2)-alpha-D-Man-(1->6)]-alpha-D-Man-(1->6)]-beta-D-Man-(1->4)-beta-D-GlcNAc-(1->4)-beta-D-GlcNAc)-L-asparaginyl-[protein] (N-glucan mannose isomer 9A1,2,3B1,2,3) + H2O = N(4)-(alpha-D-Man-(1->2)-alpha-D-Man-(1->2)-alpha-D-Man-(1->3)-[alpha-D-Man-(1->3)-[alpha-D-Man-(1->2)-alpha-D-Man-(1->6)]-alpha-D-Man-(1->6)]-beta-D-Man-(1->4)-beta-D-GlcNAc-(1->4)-beta-D-GlcNAc)-L-asparaginyl-[protein] (N-glucan mannose isomer 8A1,2,3B1,3) + beta-D-mannose
